Cadusafos: biotransformation pathway (enviPath, EAWAG-SOIL)

Degradation of 14C-cadusafos was studied in soils under laboratory conditions in aerobic and anaerobic systems. Three European and three USA soils were tested. No major degradation products/metabolites were identified. Low levels of unidentified metabolites (no single product exceeded 1.7% of the total 14C residue) were detected. Only one metabolite (methyl sec-butyl sulfone), reached the maximum 7.46 % at 14th day and degraded further to 0.06 % by 90th day. This metabolite was formed through oxidation of the S group, which is a common degradation/oxidation mechanism for OPs. The major degradation product is CO2 formed from the carbonyl chain at (max. 70.9% of the applied quantity) and bound residues (max. 33.4% of the applied radioactivity).